Organism: Homo sapiens
Source: DisGeNet, disease

Members (3):
ETFA, ETFB, ETFDH

Category: Glutaric Aciduria IIA